oxybenzone
Chironomus riparius, Comparative Toxicogenomics Database, MeSH C005290

Oxybenzone results in decreased expression of mRNA:
- USP (PMID 23591065)
